MNXR134647: reaction in the MetaNetX namespace

Reaction: dTDP 1-ester with 2,6-dideoxy-L-erythro-hexopyranos-3-ulose (MNXM5140) = dTDP-L-megosamine (MNXM6262)
Not balanced or not checked.

The same reaction in each source database:
- ModelSEED rxn04304: dTDP 1-ester with 2,6-dideoxy-L-erythro-hexopyranos-3-ulose = dTDP-L-megosamine
